15-cis-phytoene desaturase
Rhea reaction RHEA:30287

Enzyme classification: EC 1.3.5.5, 15-cis-phytoene desaturase
Equation: 2 a plastoquinone + 15-cis-phytoene = 9,9',15-tri-cis-zeta-carotene + 2 a plastoquinol
Left side:
- 2 x a plastoquinone: POLYMER:9562; formula C8H8O2(C5H8)n, charge (0)(0)n; polymer of CHEBI:17757
- 15-cis-phytoene: CHEBI:27787; formula C40H64, charge 0; SMILES CC(C)=CCC/C(C)=C/CC/C(C)=C/CC/C(C)=C/C=C\C=C(/C)CC/C=C(\C)CC/C=C(\C)CCC=C(C)C
Right side:
- 9,9',15-tri-cis-zeta-carotene [9,9',15-tri-cis-ζ-carotene]: CHEBI:48717; formula C40H60, charge 0; SMILES CC(C)=CCC/C(C)=C/CC/C(C)=C\C=C\C(C)=C\C=C/C=C(C)/C=C/C=C(/C)CC/C=C(\C)CCC=C(C)C
- 2 x a plastoquinol: POLYMER:9561; formula C8H10O2(C5H8)n, charge (0)(0)n; polymer of CHEBI:62192
Status: approved, chemically balanced.
Cross-references: MetaCyc RXN-11355; KEGG R09652
Comment: Multi-step reaction: RHEA:46152 + RHEA:46156

Enzymes curated in Swiss-Prot (10 proteins, 10 organisms):
- Arabidopsis thaliana (Mouse-ear cress): PDS, 15-cis-phytoene desaturase, chloroplastic/chromoplastic (Q07356; experimental; PMID:9914519)
- Capsicum annuum (Capsicum pepper): PDS, 15-cis-phytoene desaturase, chloroplastic/chromoplastic (P80093; experimental; PMID:1396714, PMID:15503129)
- Narcissus pseudonarcissus (Daffodil): PDS1, 15-cis-phytoene desaturase, chloroplastic/chromoplastic (Q40406; experimental; PMID:29176862, PMID:8653112)
- Oryza sativa subsp. indica (Rice): PDS1, 15-cis-phytoene desaturase, chloroplastic/chromoplastic (A2XDA1; experimental; PMID:26147209, PMID:29176862)
- Solanum lycopersicum (Tomato) (Lycopersicon esculentum): PDS, 15-cis-phytoene desaturase, chloroplastic/chromoplastic (P28554; experimental; PMID:1594600)
- Synechococcus elongatus (strain ATCC 33912 / PCC 7942 / FACHB-805) (Anacystis nidulans R2): pds, 15-cis-phytoene desaturase (P26294; experimental; PMID:9226712)
- Glycine max (Soybean) (Glycine hispida): PDS1, 15-cis-phytoene desaturase, chloroplastic/chromoplastic (P28553; by similarity)
- Oncidium hybrid cultivar (Orchid): PDS, 15-cis-phytoene desaturase, chloroplastic/chromoplastic (C3VEP9; by similarity)
- Oryza sativa subsp. japonica (Rice): PDS, 15-cis-phytoene desaturase, chloroplastic/chromoplastic (Q0DUI8; by similarity)
- Zea mays (Maize): PDS1, 15-cis-phytoene desaturase, chloroplastic/chromoplastic (P49086; by similarity)

Literature: PMID:9226712, PMID:15503129, PMID:9914519
